hsa-miR-1323
Homo sapiens, miRTarBase

Content: experimentally tested microRNA to target interactions; genes are those of the organism named

Weak evidence from HITS-CLIP, PMID 19536157 (6):
- CHERP (calcium homeostasis endoplasmic reticulum protein)
- COQ10B (coenzyme Q10B)
- ELMO1 (engulfment and cell motility 1)
- MUC21 (mucin 21, cell surface associated)
- SKA2 (spindle and kinetochore associated complex subunit 2)
- UNC80 (unc-80 subunit of NALCN channel complex)

Weak evidence from HITS-CLIP, PMID 23313552 (11):
- ABCC1 (ATP binding cassette subfamily C member 1 (ABCC1 blood group))
- ADAM17 (ADAM metallopeptidase domain 17)
- AGMAT (agmatinase (putative))
- CAMSAP1 (calmodulin regulated spectrin associated protein 1)
- CHST2 (carbohydrate sulfotransferase 2)
- INSIG1 (insulin induced gene 1)
- KRT80 (keratin 80)
- MTA1 (metastasis associated 1)
- NOA1 (nitric oxide associated 1)
- SNX3 (sorting nexin 3)
- STK38 (serine/threonine kinase 38)

Weak evidence from HITS-CLIP, PMID 23824327 (28):
- ADCYAP1 (adenylate cyclase activating polypeptide 1)
- ADCYAP1R1 (ADCYAP receptor type I)
- ALKBH4 (alkB homolog 4, lysine demethylase)
- ATF7IP (activating transcription factor 7 interacting protein)
- ATIC (5-aminoimidazole-4-carboxamide ribonucleotide formyltransferase/IMP cyclohydrolase)
- CRLS1 (cardiolipin synthase 1)
- CSTF1 (cleavage stimulation factor subunit 1)
- DFFA (DNA fragmentation factor subunit alpha)
- FAM151B (family with sequence similarity 151 member B)
- FBXO2 (F-box protein 2)
- FLYWCH2 (FLYWCH family member 2)
- FNIP1 (folliculin interacting protein 1)
- GJD2 (gap junction protein delta 2)
- IFTAP (intraflagellar transport associated protein)
- MAGEF1 (MAGE family member F1)
- OLFML2A (olfactomedin like 2A)
- OR51G1 (olfactory receptor family 51 subfamily G member 1)
- PITPNB (phosphatidylinositol transfer protein beta)
- PLEKHG7 (pleckstrin homology and RhoGEF domain containing G7)
- PTBP3 (polypyrimidine tract binding protein 3)
- RESF1 (retroelement silencing factor 1)
- RNF115 (ring finger protein 115)
- SGSM1 (small G protein signaling modulator 1)
- SH3PXD2A (SH3 and PX domains 2A)
- SLC39A9 (solute carrier family 39 member 9)
- SOX9 (SRY-box transcription factor 9)
- TRAPPC8 (trafficking protein particle complex subunit 8)
- YY1 (YY1 transcription factor)

Weak evidence from HITS-CLIP, PMID 24906430 (1):
ZC3H12C

Weak evidence from HITS-CLIP, PMID 27418678 (2):
- DCP1A (decapping mRNA 1A)
- MTMR9 (myotubularin related protein 9)

Weak evidence from PAR-CLIP, HITS-CLIP, PMID 21572407 (1):
SPRY1

Weak evidence from PAR-CLIP, PMID 20371350 (5):
FCHSD2, TXNRD1, ZMAT3, LSM14A, NPNT

Weak evidence from PAR-CLIP, PMID 21572407 (21):
ATP8B3, BUB1, CHMP2B, CLN8, EIF1AX, EML4, EPB41L4B, ESYT1, FJX1, GNPTAB, MFF, OPHN1, PEG10, PLEKHA1, PPP6C, RDH11, SHISA9, SLC25A45, SOCS7, WEE1, ZNF772

Weak evidence from PAR-CLIP, PMID 22012620 (9):
- RLIM (ring finger protein, LIM domain interacting)
- LINC02873 (long independently transcribed non-coding RNA 2873)
- TMEM119 (transmembrane protein 119)
- DDX6 (DEAD-box helicase 6)
- MOCOS (molybdenum cofactor sulfurase)
- ZNF585B (zinc finger protein 585B)
- SCN9A (sodium voltage-gated channel alpha subunit 9)
- MTPN (myotrophin)
- ADSS2 (adenylosuccinate synthase 2)

Weak evidence from PAR-CLIP, PMID 22100165 (6):
- CPOX (coproporphyrinogen oxidase)
- HNRNPA2B1 (heterogeneous nuclear ribonucleoprotein A2/B1)
- KCNH5 (potassium voltage-gated channel subfamily H member 5)
- OTUD7A (OTU deubiquitinase 7A)
- TLX3 (T cell leukemia homeobox 3)
- YIPF4 (Yip1 domain family member 4)

Weak evidence from PAR-CLIP, PMID 23446348 (6):
- ARPP19 (cAMP regulated phosphoprotein 19)
- BIRC5 (baculoviral IAP repeat containing 5)
- CLIC4 (CLIC family member 4)
- SCIN (scinderin)
- YOD1 (YOD1 deubiquitinase)
- ZNF333 (zinc finger protein 333)

Weak evidence from PAR-CLIP, PMID 23592263 (6):
KLF10 YWHAZ TMC7 MLLT10 TERF2IP DAB2

Weak evidence from PAR-CLIP, PMID 23708386 (1):
DMAC2L

Weak evidence from PAR-CLIP, PMID 26701625 (2):
RTL8C TUBB2A

Weak evidence from PAR-CLIP, PMID 27292025 (12):
- EIF4EBP2 (eukaryotic translation initiation factor 4E binding protein 2)
- HMGN2 (high mobility group nucleosomal binding domain 2)
- CDK2AP1 (cyclin dependent kinase 2 associated protein 1)
- ARL6IP1 (ARL6 interacting reticulophagy regulator 1)
- QPCTL (glutaminyl-peptide cyclotransferase like)
- EXPH5 (exophilin 5)
- HNRNPC (heterogeneous nuclear ribonucleoprotein C)
- MAMLD1 (mastermind like domain containing 1)
- EXTL3 (exostosin like glycosyltransferase 3)
- RETSAT (retinol saturase)
- FAM234B (family with sequence similarity 234 member B)
- AAGAB (alpha and gamma adaptin binding protein)

Weak evidence from qRT-PCR, PMID 24367666 (3):
CDH1 HSP90AA1 PTENP1
